Organism: Homo sapiens

Regulation collected from pathway and interaction resources:
1. DPEP1 complex acts on [this gene product] [CellChatDB, CellPhoneDB; PMID 33753496]
2. DPEP2 complex acts on [this gene product] [CellChatDB, CellPhoneDB; PMID 33753496]
3. DPEP3 complex acts on [this gene product] [CellChatDB, CellPhoneDB; PMID 33753496]
4. GGT1+GGT5 complex acts on [this gene product] [CellChatDB, CellPhoneDB; PMID 33753496]
5. PRKCA (Protein kinase C alpha type) acts on [this gene product] [PhosphoSite; PMID 22230957]
6. Signalling regulators without a cited paper, each acts on [this gene product]: ALOX12, GGT1, LTC4S [CellPhoneDB]
7. Signalling regulators without a cited paper, each activates [this gene product]: EDN1, EDNRA [Wang]
8. FOXP3 (Forkhead box protein P3) regulates transcription of [this gene product] [HTRIdb; PMID 20554955]
9. STAT6 (Signal transducer and activator of transcription 6) induces transcription of [this gene product] [HOCOMOCO, JASPAR, TRRUST, DoRothEA confidence C; PMID 16210619]
10. 5280493 acts on [this gene product] [Guide2Pharma; PMID 10391245]
11. 5280879 acts on [this gene product] [Guide2Pharma; PMID 9547367]
12. 6435286 acts on [this gene product] [Guide2Pharma; PMID 10391245]
13. Phosphorylation at Ser313 by PRKCA [PhosphoSite]
14. Phosphorylation at Ser315 by PRKCA [PhosphoSite]
15. Phosphorylation at Ser316 by PRKCA [PhosphoSite]
16. Binding partners, no direction known: CYSLTR2 [HINT, Lit-BM-17; PMID 17693579, 21203429]

Intercellular roles and location: cell surface, extracellular, intracellular, plasma membrane, plasma membrane transmembrane, receptor, transmembrane

Target: CYSLTR1
Identifier: Q9Y271
Protein name: Cysteinyl leukotriene receptor 1